Pathway: protoporphyrin-IX biosynthesis
Organism: Corynebacterium jeikeium (strain K411)

Class: Porphyrin-containing compound metabolism

Sub-pathway: 5-aminolevulinate from L-glutamyl-tRNA(Glu)
Step 1 of 2: Glutamyl-tRNA reductase, gene hemA (jk1902), UniProt Q4JSX4, EC 1.2.1.70
  (S)-4-amino-5-oxopentanoate + tRNA(Glu) + NADP(+) = L-glutamyl-tRNA(Glu) + NADPH + H(+) [RHEA:12344]
  Function: Catalyzes the NADPH-dependent reduction of glutamyl-tRNA(Glu) to glutamate 1-semialdehyde (GSA).
  Evidence for the pathway: by sequence model
Step 2 of 2: Glutamate-1-semialdehyde 2,1-aminomutase, gene hemL (jk1895), UniProt Q4JSY1, EC 5.4.3.8
  (S)-4-amino-5-oxopentanoate = 5-aminolevulinate [RHEA:14265]
  Cofactors: pyridoxal 5'-phosphate
  Location: Cytoplasm
  Evidence for the pathway: by sequence model
